C2b-C4a:C2b+*-*+O4a:C2c-C2c
KEGG reaction class RC01690 (atom-type changes at the reaction centre, the different atoms and the matched atoms)

Substrate-product pairs:
* Zeaxanthin / beta-Citraurin
* Torulene / 4'-Apo-beta,psi-caroten-4'-al
* 9'-cis-Neoxanthin / C25-Allenic-apo-aldehyde
* 9-cis-Violaxanthin / C25-Epoxy-apo-aldehyde
* Crocetin dialdehyde / beta-Citraurin
* 9-cis-Epoxycarotenoid / 12'-apo-Carotenal

Reactions:
* 9'-cis-Neoxanthin + Oxygen <=> Xanthoxin + C25-Allenic-apo-aldehyde (R06952)
* 9-cis-Violaxanthin + Oxygen <=> Xanthoxin + C25-Epoxy-apo-aldehyde (R06953)
* 9-cis-Epoxycarotenoid + Oxygen <=> Xanthoxin + 12'-apo-Carotenal (R09682)
* Torulene + Oxygen <=> 4'-Apo-beta,psi-caroten-4'-al + 3-Methyl-2-butenal (R09782)
* Zeaxanthin + Oxygen <=> beta-Citraurin + (3S)-3-Hydroxycyclocitral (R10843)
* beta-Citraurin + Oxygen <=> Crocetin dialdehyde + (3S)-3-Hydroxycyclocitral (R10844)

Pathways:
* Carotenoid biosynthesis (rn00906)
* Biosynthesis of various plant secondary metabolites (rn00999)
* Metabolic pathways (rn01100)
* Biosynthesis of secondary metabolites (rn01110)

Orthologs:
* 9-cis-epoxycarotenoid dioxygenase [EC:1.13.11.51] (K09840)
* torulene dioxygenase [EC:1.13.11.59] (K17842)
* crocetin dialdehyde synthase [EC:1.13.11.84] (K22458)
